Organism: Homo sapiens
Source: DisGeNet, disease

Members (71):
- ABCB1, ABL1, ACTB, ADH1B, ADH7, AKAP13, ALDH2, ALOX15, AQP3, BAX, BBC3, BCL2, BCL2A1, BHLHE40, CASP8, CCND1, CDH13, CDKN2A, CRYAB, CSF3, CXCL2, CYP19A1, CYP26A1, DCC, DELEC1, DLEC1, EGFR, ENO1, ERBB2, FBXO4, GAPDH, GHRL, GNG7, KDR, LGALS3, LZTS1, MAP3K3, MARCHF8, MET, MLH3, MMP14, MT1G, NOS2, NOS3, NR1I2, PHB1, PRDX2, PTGS1, PTGS2, RNF6
- RPRM, RUNX3, SERPINB3, SFN, SLC30A7, SMYD2, SNAI2, SOD2, SST, TGFBR2, TGM2, TNFRSF10A, TP53, TPM1, TPM4, TUFM, UCHL1, WIF1, WWOX, XIAP, XRCC3

Category: Malignant neoplasm of esophagus